Reaction: L-arabinono-1,4-lactone (MNXM1674) + H(+) (MNXM1) + NADPH (MNXM738702) = NADP(+) (MNXM5) + alpha-L-arabinofuranose (MNXM735718)
Mass and charge balanced.
Compounds:
- L-arabinono-1,4-lactone (MNXM1674; chebi:17100), C5H8O5, charge 0, SMILES O=C1O[C@@H](CO)[C@H](O)[C@H]1O
- H(+) (MNXM1; mnx:PROTON), H, charge 1, SMILES [H+]
- NADPH (MNXM738702; chebi:57783), C21H26N7O17P3, charge -4, SMILES NC(=O)C1=CN([C@@H]2O[C@H](COP(=O)([O-])OP(=O)([O-])OC[C@H]3O[C@@H](N4C=NC5=C4N=CN=C5N)[C@H](OP(=O)([O-])[O-])[C@@H]3O)[C@@H](O)[C@H]2O)C=CC1
- NADP(+) (MNXM5; chebi:58349), C21H25N7O17P3, charge -3, SMILES NC(=O)C1=CC=C[N+]([C@@H]2O[C@H](COP(=O)([O-])OP(=O)([O-])OC[C@H]3O[C@@H](N4C=NC5=C4N=CN=C5N)[C@H](OP(=O)([O-])[O-])[C@@H]3O)[C@@H](O)[C@H]2O)=C1
- alpha-L-arabinofuranose (MNXM735718; chebi:28772), C5H10O5, charge 0, SMILES OC[C@@H]1O[C@@H](O)[C@H](O)[C@H]1O

The same reaction in each source database:
- ModelSEED: NADP + alpha-L-Arabinose = NADPH + H+ + L-Arabinono-1,4-lactone

Names: RXN-8774.c.metaexp.CPD-12045_NADP_NADPH; L-arabinose 1-dehydrogenase
EC numbers: 1.1.1.46 (L-arabinose 1-dehydrogenase)
Source identifiers: ModelSEED rxn37370
MetaNetX MNXR182302
